Phenylenediamines
Homo sapiens, Comparative Toxicogenomics Database, MeSH D010655

Interactions in context:
- HEPHL1 protein results in increased oxidation of Phenylenediamines (PMID 20685892)
